Pathway: eIF5A hypusination
Organism: Lentinula edodes (Shiitake mushroom) (Lentinus edodes)

Class: Protein modification

Member: Deoxyhypusine hydroxylase, gene LIA1, UniProt Q96WP5, EC 1.14.99.29
  [eIF5A protein]-deoxyhypusine + AH2 + O2 = [eIF5A protein]-hypusine + A + H2O [RHEA:14101]
  Cofactors: Fe(2+)
  Location: Cytoplasm. Nucleus
  Evidence for the pathway: by sequence model
